tdrd7a (ZFIN:ZDB-GENE-040426-2103)
GO-CAM causal activity model. Organism: Danio rerio.

Annotated activities:
- tdrd7a acts causally upstream of or within P granule organization [PMID 18507824]
Other statements:
- tdrd7a (located in P granule) [PMID 18507824]